Organism: Haemophilus ducreyi (strain 35000HP / ATCC 700724)

Member: 2-succinyl-5-enolpyruvyl-6-hydroxy-3-cyclohexene-1-carboxylate synthase, gene menD (HD_1853), UniProt Q7VKM9, EC 2.2.1.9
  isochorismate + 2-oxoglutarate + H(+) = 5-enolpyruvoyl-6-hydroxy-2-succinyl-cyclohex-3-ene-1-carboxylate + CO2 [RHEA:25593]
  Cofactors: Mg(2+), Mn(2+), thiamine diphosphate
  Function: Catalyzes the thiamine diphosphate-dependent decarboxylation of 2-oxoglutarate and the subsequent addition of the resulting succinic semialdehyde-thiamine pyrophosphate anion to isochorismate to yield 2-succinyl-5-enolpyruvyl-6-hydroxy-3-cyclohexene-1-carboxylate (SEPHCHC).
  Evidence for the pathway: by sequence model

Sub-pathway: menaquinol from 1,4-dihydroxy-2-naphthoate
Step 2 of 2: Ubiquinone/menaquinone biosynthesis C-methyltransferase UbiE, gene ubiE (HD_0719), UniProt P59911, EC 2.1.1.163, 2.1.1.201
  a 2-demethylmenaquinol + S-adenosyl-L-methionine = a menaquinol + S-adenosyl-L-homocysteine + H(+) [RHEA:42640]
  a 2-methoxy-6-(all-trans-polyprenyl)benzene-1,4-diol + S-adenosyl-L-methionine = a 5-methoxy-2-methyl-3-(all-trans-polyprenyl)benzene-1,4-diol + S-adenosyl-L-homocysteine + H(+) [RHEA:28286]
  Evidence for the pathway: by sequence model

Pathway: menaquinone biosynthesis (quinol/quinone metabolism) in Haemophilus ducreyi (strain 35000HP / ATCC 700724).
